# The Telurite-resistance/Dicarboxylate Transporter (TDT) Family (TC 2.A.16)

Transporter Classification Database family. Class 2: Electrochemical Potential-driven Transporters; subclass 2.A: Porters (uniporters, symporters, antiporters).

The TDT family includes members from the bacterial (E. coli and Haemophilus influenzae), archaeal (Methanococcus jannaschii) and eukaryotic (Schizosaccharomyces pombe) kingdoms and therefore occurs ubiquitously. Only a few members of the family have been functionally characterized. One is the TehA protein of E. coli which functions as a tellurite-resistance uptake permease; the second is the Mae1 protein of S. pombe which functions in the uptake of malate and other dicarboxylates by a proton symport mechanism, the third is the sulfite efflux pump of Saccharomyces cerevisiae (Park and Bakalinsky, 2000). These proteins are 320-460 aas, but some are larger. The homologues contain an internal repeat. They exhibit 10 putative transmembrane α-helical spanners (TMSs). The phylogenetic tree for the TDT family exhibits three major branches, one for the bacterial proteins, one for the archaeal proteins and one for the yeast protein. (Saier et al., 1999). Fungal carboxylate transporters have been reviewed (Wu et al. 2023).

Stomatal pores, formed by two surrounding guard cells in the epidermis of plant leaves, allow influx of atmospheric carbon dioxide in exchange for transpirational water loss. Stomata also restrict the entry of ozone - an important air pollutant that has an increasingly negative impact on crop yields, and thus global carbon fixation and climate change. The aperture of stomatal pores is regulated by the transport of osmotically active ions and metabolites across guard cell membranes. Stomatal movement is orchestrated by diverse signaling cascades and metabolic activities in guard cells (Chang et al. 2023). Light triggers the opening of the pores through the phototropin-mediated pathway, which leads to the activation of plasma membrane H+-ATPase and thereby facilitates potassium accumulation through K+(in) channels. Chang et al. 2023 showed that the stomatal response to light is negatively regulated by 12-oxo-phytodienoic acid (OPDA), an oxylipin metabolite produced through enzymatic oxygenation of polyunsaturated fatty acids (PUFAs). A set of phospholipase-encoding genes, phospholipase (PLIP)1/2/3 are transactivated rapidly in guard cells upon illumination in a phototropin-dependent manner. These phospholipases release PUFAs from the chloroplast membrane, which is oxidized by guard-cell lipoxygenases and further metabolized to OPDA. OPDA-deficient mutants have wider stomatal pores, whereas mutants containing elevated levels of OPDA showed the opposite effect on the stomatal aperture. Transmembrane solute fluxes that drive stomatal aperture were enhanced in lox6-1 guard cells, indicating that OPDA signaling ultimately impacts on activities of proton pumps and K+(in) channels. The accelerated stomatal kinetics in lox6-1 leads to increased plant growth without cost in water or macronutrient use. Thus, a new role is revealed for chloroplast membrane oxylipin metabolism in stomatal regulation. The accelerated stomatal opening kinetics in OPDA-deficient mutants benefits plant growth and water use efficiency (Chang et al. 2023).

Guard cell anion channels function as important regulators of stomatal closure and are essential in mediating stomatal responses to physiological and stress stimuli. Vahisalu et al. (2008) and Negi et al. (2008) have identified an ozone-sensitive Arabidopsis thaliana mutant, slac1. They found that SLAC1 (SLOW ANION CHANNEL-ASSOCIATED 1) is preferentially expressed in guard cells and encodes a distant homologue of the Tellurite-resistance/Dicarboxylate transporter family with closest resemblance to TehA (2.A.16.1.1; 20% identity, 38% similarity, e-11). The plasma membrane protein SLAC1 is essential for stomatal closure in response to CO2, abscisic acid, ozone, light/dark transitions, humidity change, calcium ions, hydrogen peroxide and nitric oxide. Mutations in SLAC1 impair slow (S-type) anion channel currents that are activated by cytosolic Ca2+ and abscisic acid, but do not affect rapid (R-type) anion channel currents or Ca2+ channel function.

The transport reaction catalyzed by the TehA protein of E. coli is:

Tellurite (out) + nH+ (out) → Tellurite (in) + nH+ (in).

The transport reaction catalyzed by the Mae1 protein of S. pombe is:

C4-Dicarboxylate (out) + nH+ (out) C4-Dicarboxylate (in) + nH+ (in).

The transport reaction catalyzed by the Ssu1 protein is:

Sulfite (in)→ Sulfite (out)